Diagram of crosstalk between the MAK-2 pathway, the CWI/MAK-1 pathway and the STRIPAK complex
Communicate and Fuse: How Filamentous Fungi Establish and Maintain an Interconnected Mycelial Network. Monika S. Fischer, et al. Front Microbiol. 2019;10:619. PMC6455062, F2

Diagram of crosstalk between the MAK-2 pathway, the CWI/MAK-1 pathway and the STRIPAK complex. A cyan “P” indicates canonical MAPK cascade phosphorylation, and a yellow “P” indicates MAK-2-dependent phosphorylation. MAPK pathway proteins are purple, the STRIPAK complex is blue, and pink transcription factors (PP-1 and ADV-1) are downstream of all three signaling components. MAK-2 is required for activation or de-repression of PP-1, and MAK-1 regulates ADV-1 in a PP-1-independent manner.
